Disease: Cystinosis
KEGG disease H00275
Category: Inherited metabolic disorder, Lysosomal disease

Cystinosis is an autosomal recessive lysosomal storage disorder caused by deficiency of lysosomal cystine transporter, which leads to intracellular cystine crystals, widespread cellular destruction, renal Fanconi syndrome in infancy, renal glomerular failure in later childhood, and other systemic complications. Since the introduction of cysteamine into the pharmacological management of cystinosis, well-treated adolescent and young adult patients have experienced normal growth and maintenance of renal glomerular function.

Genes:
- CTNS (cystinosin, lysosomal cystine transporter)

Pathways:
- Lysosome (hsa04142)

Networks:
- Lysosome (nt06551)

Drugs:
- Cysteamine bitartrate
- Cysteamine hydrochloride

Parent group:
- Lysosomal storage disease

Subgroups:
- Cystinosis, nephropathic
- Cystinosis, late-onset juvenile or adolescent nephropathic
- Cystinosis, ocular nonnephropathic

Classification:
- Human diseases in ICD-11 classification > 05 Endocrine, nutritional or metabolic diseases > Metabolic disorders > Disorders of metabolite absorption or transport > 5C60  Disorders of amino acid absorption or transport
- Pathway-based classification of diseases > Cellular processes > nt06551  Lysosome

Cross-references:
- ICD-11: 5C60.1
- MeSH: D003554
- OMIM: 219800 219900 219750

References:
- Thoene JG et al. Cystinosis. Intracellular cystine depletion by aminothiols in vitro and in vivo. J Clin Invest 58:180-9 (1976) PMID:932205
- Kleta R and Gahl WA. Pharmacological treatment of nephropathic cystinosis with cysteamine. Expert Opin Pharmacother 5:2255-62 (2004) PMID:15500372 [drug]
- Neufeld EF. Lysosomal storage diseases. Annu Rev Biochem 60:257-80 (1991) PMID:1883197
